Pathway figure: Proposed pathway
Paper: Alterations in myeloid dendritic cell innate immune responses in the Gαi2-deficient mouse model of colitis. JA Peña, et al. Inflamm Bowel Dis. ;15(2):248-260. PMC2627792, F11
Automatic matches of the figure's words to Mus musculus gene names (unchecked): Stat3, Tlr9, ac

Caption: Proposed pathway. Innate immune stimulation by bacterial DNA (and possibly other TLRs) lead to activation of both NF-kB and MAP kinase pathways, especially p38 (1). Multiple cytokines are elaborated by DCs (2). In wild-type mice, there may be a yet-unknown putative regulatory ligand that is signals via G protein coupled receptor (3). In B6 mice, IL-10 is also produced following TLR stimulation which serves to decrease inflammatory signals (4). This pathway lacking in the Gαi1-deficient 129 mouse. Putative regulatory signals go through G protein-coupled receptors which would normally serve to dampen the inflammatory signals (5). In the Gαi2-deficient mouse, this pathway is altered, with possible continuous activation of adenylate cyclase (AC), leading to increased MAPK activation (6) and cytokine secretion (7). Absence of (4) and (5) leads to over-production of inflammatory cytokines, especially IL-6 and IL-23 which promote a Th17 phenotype (8) and ultimately inflammation.
